GNA11
Type: protein
Organism: Homo sapiens
Identifier: P29992
Protein name: Guanine nucleotide-binding protein subunit alpha-11

Curated causal relations that act on it:
1. ADRA1A (Alpha-1A adrenergic receptor) up-regulates the activity of GNA11 by binding.
  Evidence (PMID 35302493; Homo sapiens, HEK-293A cell; Subtype(s): G11; Source: Bouvier; Cell line: HEK293T (Bouvier); % of 1' G protein subtype (GproteinDb merged): 97%): This study describes the development and validation of a genetically encoded ebBRET-based biosensor platform allowing live-cell mapping of GPCR-G protein coupling preferences covering 12 heterotrimeric G proteins. Profiling of 100 therapeutically relevant human GPCRs resulted in 1500 pathway-specific concentration-response curves and revealed a great diversity of coupling profiles ranging from exquisite selectivity to broad promiscuity.In our dataset, which is the first using unmodified GPCRs and Gα proteins (except for Gs), 29% of the receptors coupled to only one family, whereas others displayed more promiscuity by coupling to 2, 3, or 4 families (36%, 25%, and 10%, respectively).
  Evidence (PMID 1334487; Chlorocebus aethiops, COS-7 cell): In this report, we demonstrate that in transfected cos-7 cells Gal4 and Ga16, like Gaq and Ga11, can activate PIPLC j3l and that all three al-ARs, alA, alB and alC, can activate endogenous PI-PLC by coupling to Gaq or Ga11.
2. ADRA1B (Alpha-1B adrenergic receptor) up-regulates the activity of GNA11 by binding.
  Evidence (PMID 1334487; Chlorocebus aethiops, COS-7 cell): In this report, we demonstrate that in transfected cos-7 cells Gal4 and Ga16, like Gaq and Ga11, can activate PIPLC j3l and that all three al-ARs, alA, alB and alC, can activate endogenous PI-PLC by coupling to Gaq or Ga11.
3. ADRA2A (Alpha-2A adrenergic receptor) up-regulates the activity of GNA11 by binding.
  Evidence (PMID 35302493; Homo sapiens, HEK-293A cell; Subtype(s): G11; Source: Bouvier; Cell line: HEK293T (Bouvier); % of 1' G protein subtype (GproteinDb merged): 49%): This study describes the development and validation of a genetically encoded ebBRET-based biosensor platform allowing live-cell mapping of GPCR-G protein coupling preferences covering 12 heterotrimeric G proteins. Profiling of 100 therapeutically relevant human GPCRs resulted in 1500 pathway-specific concentration-response curves and revealed a great diversity of coupling profiles ranging from exquisite selectivity to broad promiscuity.In our dataset, which is the first using unmodified GPCRs and Gα proteins (except for Gs), 29% of the receptors coupled to only one family, whereas others displayed more promiscuity by coupling to 2, 3, or 4 families (36%, 25%, and 10%, respectively).
4. AGTR1 (Type-1 angiotensin II receptor) up-regulates the activity of GNA11 by binding.
  Evidence (PMID 20181817; Homo sapiens, HEK-293 cell): The angiotensin II type 1 receptor (AT1 R) is a G q/11-coupled G protein-coupled receptor that is widely expressed in multiple tissues, including vascular smooth muscle cells, brain, and kidney.
  Evidence (PMID 35302493; Homo sapiens, HEK-293A cell; Subtype(s): G11; Source: Bouvier; Cell line: HEK293T (Bouvier); % of 1' G protein subtype (GproteinDb merged): 100%): This study describes the development and validation of a genetically encoded ebBRET-based biosensor platform allowing live-cell mapping of GPCR-G protein coupling preferences covering 12 heterotrimeric G proteins. Profiling of 100 therapeutically relevant human GPCRs resulted in 1500 pathway-specific concentration-response curves and revealed a great diversity of coupling profiles ranging from exquisite selectivity to broad promiscuity.In our dataset, which is the first using unmodified GPCRs and Gα proteins (except for Gs), 29% of the receptors coupled to only one family, whereas others displayed more promiscuity by coupling to 2, 3, or 4 families (36%, 25%, and 10%, respectively).
5. AVPR1A (Vasopressin V1a receptor) up-regulates the activity of GNA11 by binding.
  Evidence (PMID 35302493; Homo sapiens, HEK-293A cell; Subtype(s): G11; Source: Bouvier; Cell line: HEK293T (Bouvier); % of 1' G protein subtype (GproteinDb merged): 100%): This study describes the development and validation of a genetically encoded ebBRET-based biosensor platform allowing live-cell mapping of GPCR-G protein coupling preferences covering 12 heterotrimeric G proteins. Profiling of 100 therapeutically relevant human GPCRs resulted in 1500 pathway-specific concentration-response curves and revealed a great diversity of coupling profiles ranging from exquisite selectivity to broad promiscuity.In our dataset, which is the first using unmodified GPCRs and Gα proteins (except for Gs), 29% of the receptors coupled to only one family, whereas others displayed more promiscuity by coupling to 2, 3, or 4 families (36%, 25%, and 10%, respectively).
6. BDKRB1 (B1 bradykinin receptor) up-regulates the activity of GNA11 by binding.
  Evidence (PMID 35302493; Homo sapiens, HEK-293A cell; Subtype(s): G11; Source: Bouvier; Cell line: HEK293T (Bouvier); % of 1' G protein subtype (GproteinDb merged): 95%): This study describes the development and validation of a genetically encoded ebBRET-based biosensor platform allowing live-cell mapping of GPCR-G protein coupling preferences covering 12 heterotrimeric G proteins. Profiling of 100 therapeutically relevant human GPCRs resulted in 1500 pathway-specific concentration-response curves and revealed a great diversity of coupling profiles ranging from exquisite selectivity to broad promiscuity.In our dataset, which is the first using unmodified GPCRs and Gα proteins (except for Gs), 29% of the receptors coupled to only one family, whereas others displayed more promiscuity by coupling to 2, 3, or 4 families (36%, 25%, and 10%, respectively).
7. BDKRB2 (B2 bradykinin receptor) up-regulates the activity of GNA11 by binding.
  Evidence (PMID 35302493; Homo sapiens, HEK-293A cell; Subtype(s): G11; Source: Bouvier; Cell line: HEK293T (Bouvier); % of 1' G protein subtype (GproteinDb merged): 100%): This study describes the development and validation of a genetically encoded ebBRET-based biosensor platform allowing live-cell mapping of GPCR-G protein coupling preferences covering 12 heterotrimeric G proteins. Profiling of 100 therapeutically relevant human GPCRs resulted in 1500 pathway-specific concentration-response curves and revealed a great diversity of coupling profiles ranging from exquisite selectivity to broad promiscuity.In our dataset, which is the first using unmodified GPCRs and Gα proteins (except for Gs), 29% of the receptors coupled to only one family, whereas others displayed more promiscuity by coupling to 2, 3, or 4 families (36%, 25%, and 10%, respectively).
8. CALCR (Calcitonin receptor) up-regulates the activity of GNA11 by binding.
  Evidence (PMID 35302493; Homo sapiens, HEK-293A cell; Subtype(s): G11; Source: Bouvier; Cell line: HEK293T (Bouvier); % of 1' G protein subtype (GproteinDb merged): 62%): This study describes the development and validation of a genetically encoded ebBRET-based biosensor platform allowing live-cell mapping of GPCR-G protein coupling preferences covering 12 heterotrimeric G proteins. Profiling of 100 therapeutically relevant human GPCRs resulted in 1500 pathway-specific concentration-response curves and revealed a great diversity of coupling profiles ranging from exquisite selectivity to broad promiscuity.In our dataset, which is the first using unmodified GPCRs and Gα proteins (except for Gs), 29% of the receptors coupled to only one family, whereas others displayed more promiscuity by coupling to 2, 3, or 4 families (36%, 25%, and 10%, respectively).
9. CCKAR (Cholecystokinin receptor type A) up-regulates the activity of GNA11 by binding.
  Evidence (PMID 35302493; Homo sapiens, HEK-293A cell; Subtype(s): G11; Source: Bouvier; Cell line: HEK293T (Bouvier); % of 1' G protein subtype (GproteinDb merged): 98%): This study describes the development and validation of a genetically encoded ebBRET-based biosensor platform allowing live-cell mapping of GPCR-G protein coupling preferences covering 12 heterotrimeric G proteins. Profiling of 100 therapeutically relevant human GPCRs resulted in 1500 pathway-specific concentration-response curves and revealed a great diversity of coupling profiles ranging from exquisite selectivity to broad promiscuity.In our dataset, which is the first using unmodified GPCRs and Gα proteins (except for Gs), 29% of the receptors coupled to only one family, whereas others displayed more promiscuity by coupling to 2, 3, or 4 families (36%, 25%, and 10%, respectively).
10. CHRM1 (Muscarinic acetylcholine receptor M1) up-regulates the activity of GNA11 by binding.
  Evidence (PMID 35302493; Homo sapiens, HEK-293A cell; Subtype(s): G11; Source: Bouvier; Cell line: HEK293T (Bouvier); % of 1' G protein subtype (GproteinDb merged): 100%): This study describes the development and validation of a genetically encoded ebBRET-based biosensor platform allowing live-cell mapping of GPCR-G protein coupling preferences covering 12 heterotrimeric G proteins. Profiling of 100 therapeutically relevant human GPCRs resulted in 1500 pathway-specific concentration-response curves and revealed a great diversity of coupling profiles ranging from exquisite selectivity to broad promiscuity.In our dataset, which is the first using unmodified GPCRs and Gα proteins (except for Gs), 29% of the receptors coupled to only one family, whereas others displayed more promiscuity by coupling to 2, 3, or 4 families (36%, 25%, and 10%, respectively).
11. CHRM3 (Muscarinic acetylcholine receptor M3) up-regulates the activity of GNA11 by binding.
  Evidence (PMID 35302493; Homo sapiens, HEK-293A cell; Subtype(s): G11; Source: Bouvier; Cell line: HEK293T (Bouvier); % of 1' G protein subtype (GproteinDb merged): 97%): This study describes the development and validation of a genetically encoded ebBRET-based biosensor platform allowing live-cell mapping of GPCR-G protein coupling preferences covering 12 heterotrimeric G proteins. Profiling of 100 therapeutically relevant human GPCRs resulted in 1500 pathway-specific concentration-response curves and revealed a great diversity of coupling profiles ranging from exquisite selectivity to broad promiscuity.In our dataset, which is the first using unmodified GPCRs and Gα proteins (except for Gs), 29% of the receptors coupled to only one family, whereas others displayed more promiscuity by coupling to 2, 3, or 4 families (36%, 25%, and 10%, respectively).
12. CYSLTR1 (Cysteinyl leukotriene receptor 1) up-regulates the activity of GNA11 by binding.
  Evidence (PMID 35302493; Homo sapiens, HEK-293A cell; Subtype(s): G11; Source: Bouvier; Cell line: HEK293T (Bouvier); % of 1' G protein subtype (GproteinDb merged): 84%): This study describes the development and validation of a genetically encoded ebBRET-based biosensor platform allowing live-cell mapping of GPCR-G protein coupling preferences covering 12 heterotrimeric G proteins. Profiling of 100 therapeutically relevant human GPCRs resulted in 1500 pathway-specific concentration-response curves and revealed a great diversity of coupling profiles ranging from exquisite selectivity to broad promiscuity.In our dataset, which is the first using unmodified GPCRs and Gα proteins (except for Gs), 29% of the receptors coupled to only one family, whereas others displayed more promiscuity by coupling to 2, 3, or 4 families (36%, 25%, and 10%, respectively).
13. CYSLTR2 (Cysteinyl leukotriene receptor 2) up-regulates the activity of GNA11 by binding.
  Evidence (PMID 35302493; Homo sapiens, HEK-293A cell; Subtype(s): G11; Source: Bouvier; Cell line: HEK293T (Bouvier); % of 1' G protein subtype (GproteinDb merged): 90%): This study describes the development and validation of a genetically encoded ebBRET-based biosensor platform allowing live-cell mapping of GPCR-G protein coupling preferences covering 12 heterotrimeric G proteins. Profiling of 100 therapeutically relevant human GPCRs resulted in 1500 pathway-specific concentration-response curves and revealed a great diversity of coupling profiles ranging from exquisite selectivity to broad promiscuity.In our dataset, which is the first using unmodified GPCRs and Gα proteins (except for Gs), 29% of the receptors coupled to only one family, whereas others displayed more promiscuity by coupling to 2, 3, or 4 families (36%, 25%, and 10%, respectively).
14. EDNRA (Endothelin-1 receptor) up-regulates the activity of GNA11 by binding.
  Evidence (PMID 35302493; Homo sapiens, HEK-293A cell; Subtype(s): G11; Source: Bouvier; Cell line: HEK293T (Bouvier); % of 1' G protein subtype (GproteinDb merged): 91%): This study describes the development and validation of a genetically encoded ebBRET-based biosensor platform allowing live-cell mapping of GPCR-G protein coupling preferences covering 12 heterotrimeric G proteins. Profiling of 100 therapeutically relevant human GPCRs resulted in 1500 pathway-specific concentration-response curves and revealed a great diversity of coupling profiles ranging from exquisite selectivity to broad promiscuity.In our dataset, which is the first using unmodified GPCRs and Gα proteins (except for Gs), 29% of the receptors coupled to only one family, whereas others displayed more promiscuity by coupling to 2, 3, or 4 families (36%, 25%, and 10%, respectively).
15. F2R (Proteinase-activated receptor 1) up-regulates the activity of GNA11 by binding.
  Evidence (PMID 35302493; Homo sapiens, HEK-293A cell; Subtype(s): G11; Source: Bouvier; Cell line: HEK293T (Bouvier); % of 1' G protein subtype (GproteinDb merged): 93%): This study describes the development and validation of a genetically encoded ebBRET-based biosensor platform allowing live-cell mapping of GPCR-G protein coupling preferences covering 12 heterotrimeric G proteins. Profiling of 100 therapeutically relevant human GPCRs resulted in 1500 pathway-specific concentration-response curves and revealed a great diversity of coupling profiles ranging from exquisite selectivity to broad promiscuity.In our dataset, which is the first using unmodified GPCRs and Gα proteins (except for Gs), 29% of the receptors coupled to only one family, whereas others displayed more promiscuity by coupling to 2, 3, or 4 families (36%, 25%, and 10%, respectively).
16. F2RL1 (Proteinase-activated receptor 2) up-regulates the activity of GNA11 by binding.
  Evidence (PMID 35302493; Homo sapiens, HEK-293A cell; Subtype(s): G11; Source: Bouvier; Cell line: HEK293T (Bouvier); % of 1' G protein subtype (GproteinDb merged): 86%): This study describes the development and validation of a genetically encoded ebBRET-based biosensor platform allowing live-cell mapping of GPCR-G protein coupling preferences covering 12 heterotrimeric G proteins. Profiling of 100 therapeutically relevant human GPCRs resulted in 1500 pathway-specific concentration-response curves and revealed a great diversity of coupling profiles ranging from exquisite selectivity to broad promiscuity.In our dataset, which is the first using unmodified GPCRs and Gα proteins (except for Gs), 29% of the receptors coupled to only one family, whereas others displayed more promiscuity by coupling to 2, 3, or 4 families (36%, 25%, and 10%, respectively).
17. FFAR2 (Free fatty acid receptor 2) up-regulates the activity of GNA11 by binding.
  Evidence (PMID 35302493; Homo sapiens, HEK-293A cell; Subtype(s): G11; Source: Bouvier; Cell line: HEK293T (Bouvier); % of 1' G protein subtype (GproteinDb merged): 90%): This study describes the development and validation of a genetically encoded ebBRET-based biosensor platform allowing live-cell mapping of GPCR-G protein coupling preferences covering 12 heterotrimeric G proteins. Profiling of 100 therapeutically relevant human GPCRs resulted in 1500 pathway-specific concentration-response curves and revealed a great diversity of coupling profiles ranging from exquisite selectivity to broad promiscuity.In our dataset, which is the first using unmodified GPCRs and Gα proteins (except for Gs), 29% of the receptors coupled to only one family, whereas others displayed more promiscuity by coupling to 2, 3, or 4 families (36%, 25%, and 10%, respectively).
18. GCGR (Glucagon receptor) up-regulates the activity of GNA11 by binding.
  Evidence (PMID 35302493; Homo sapiens, HEK-293A cell; Subtype(s): G11; Source: Bouvier; Cell line: HEK293T (Bouvier); % of 1' G protein subtype (GproteinDb merged): 56%): This study describes the development and validation of a genetically encoded ebBRET-based biosensor platform allowing live-cell mapping of GPCR-G protein coupling preferences covering 12 heterotrimeric G proteins. Profiling of 100 therapeutically relevant human GPCRs resulted in 1500 pathway-specific concentration-response curves and revealed a great diversity of coupling profiles ranging from exquisite selectivity to broad promiscuity.In our dataset, which is the first using unmodified GPCRs and Gα proteins (except for Gs), 29% of the receptors coupled to only one family, whereas others displayed more promiscuity by coupling to 2, 3, or 4 families (36%, 25%, and 10%, respectively).
19. GHSR (Growth hormone secretagogue receptor type 1) up-regulates the activity of GNA11 by binding.
  Evidence (PMID 35302493; Homo sapiens, HEK-293A cell; Subtype(s): G11; Source: Bouvier; Cell line: HEK293T (Bouvier); % of 1' G protein subtype (GproteinDb merged): 88%): This study describes the development and validation of a genetically encoded ebBRET-based biosensor platform allowing live-cell mapping of GPCR-G protein coupling preferences covering 12 heterotrimeric G proteins. Profiling of 100 therapeutically relevant human GPCRs resulted in 1500 pathway-specific concentration-response curves and revealed a great diversity of coupling profiles ranging from exquisite selectivity to broad promiscuity.In our dataset, which is the first using unmodified GPCRs and Gα proteins (except for Gs), 29% of the receptors coupled to only one family, whereas others displayed more promiscuity by coupling to 2, 3, or 4 families (36%, 25%, and 10%, respectively).
20. GNRHR (Gonadotropin-releasing hormone receptor) up-regulates the activity of GNA11 by binding.
  Evidence (PMID 35302493; Homo sapiens, HEK-293A cell; Subtype(s): G11; Source: Bouvier; Cell line: HEK293T (Bouvier); % of 1' G protein subtype (GproteinDb merged): 100%): This study describes the development and validation of a genetically encoded ebBRET-based biosensor platform allowing live-cell mapping of GPCR-G protein coupling preferences covering 12 heterotrimeric G proteins. Profiling of 100 therapeutically relevant human GPCRs resulted in 1500 pathway-specific concentration-response curves and revealed a great diversity of coupling profiles ranging from exquisite selectivity to broad promiscuity.In our dataset, which is the first using unmodified GPCRs and Gα proteins (except for Gs), 29% of the receptors coupled to only one family, whereas others displayed more promiscuity by coupling to 2, 3, or 4 families (36%, 25%, and 10%, respectively).
21. GPR39 (G protein-coupled receptor 39) up-regulates the activity of GNA11 by binding.
  Evidence (PMID 35302493; Homo sapiens, HEK-293A cell; Subtype(s): G11; Source: Bouvier; Cell line: HEK293T (Bouvier); % of 1' G protein subtype (GproteinDb merged): 72%): This study describes the development and validation of a genetically encoded ebBRET-based biosensor platform allowing live-cell mapping of GPCR-G protein coupling preferences covering 12 heterotrimeric G proteins. Profiling of 100 therapeutically relevant human GPCRs resulted in 1500 pathway-specific concentration-response curves and revealed a great diversity of coupling profiles ranging from exquisite selectivity to broad promiscuity.In our dataset, which is the first using unmodified GPCRs and Gα proteins (except for Gs), 29% of the receptors coupled to only one family, whereas others displayed more promiscuity by coupling to 2, 3, or 4 families (36%, 25%, and 10%, respectively).
22. GPR4 (G protein-coupled receptor 4) up-regulates the activity of GNA11 by binding.
  Evidence (PMID 35302493; Homo sapiens, HEK-293A cell; Subtype(s): G11; Source: Bouvier; Cell line: HEK293T (Bouvier); % of 1' G protein subtype (GproteinDb merged): 75%): This study describes the development and validation of a genetically encoded ebBRET-based biosensor platform allowing live-cell mapping of GPCR-G protein coupling preferences covering 12 heterotrimeric G proteins. Profiling of 100 therapeutically relevant human GPCRs resulted in 1500 pathway-specific concentration-response curves and revealed a great diversity of coupling profiles ranging from exquisite selectivity to broad promiscuity.In our dataset, which is the first using unmodified GPCRs and Gα proteins (except for Gs), 29% of the receptors coupled to only one family, whereas others displayed more promiscuity by coupling to 2, 3, or 4 families (36%, 25%, and 10%, respectively).
23. GPR68 (G protein-coupled receptor 68) up-regulates the activity of GNA11 by binding.
  Evidence (PMID 35302493; Homo sapiens, HEK-293A cell; Subtype(s): G11; Source: Bouvier; Cell line: HEK293T (Bouvier); % of 1' G protein subtype (GproteinDb merged): 100%): This study describes the development and validation of a genetically encoded ebBRET-based biosensor platform allowing live-cell mapping of GPCR-G protein coupling preferences covering 12 heterotrimeric G proteins. Profiling of 100 therapeutically relevant human GPCRs resulted in 1500 pathway-specific concentration-response curves and revealed a great diversity of coupling profiles ranging from exquisite selectivity to broad promiscuity.In our dataset, which is the first using unmodified GPCRs and Gα proteins (except for Gs), 29% of the receptors coupled to only one family, whereas others displayed more promiscuity by coupling to 2, 3, or 4 families (36%, 25%, and 10%, respectively).
24. GRM5 (Metabotropic glutamate receptor 5) up-regulates the activity of GNA11 by binding.
  Evidence (PMID 35302493; Homo sapiens, HEK-293A cell; Subtype(s): G11; Source: Bouvier; Cell line: HEK293T (Bouvier); % of 1' G protein subtype (GproteinDb merged): 96%): This study describes the development and validation of a genetically encoded ebBRET-based biosensor platform allowing live-cell mapping of GPCR-G protein coupling preferences covering 12 heterotrimeric G proteins. Profiling of 100 therapeutically relevant human GPCRs resulted in 1500 pathway-specific concentration-response curves and revealed a great diversity of coupling profiles ranging from exquisite selectivity to broad promiscuity.In our dataset, which is the first using unmodified GPCRs and Gα proteins (except for Gs), 29% of the receptors coupled to only one family, whereas others displayed more promiscuity by coupling to 2, 3, or 4 families (36%, 25%, and 10%, respectively).
25. HCRTR2 (Orexin receptor type 2) up-regulates the activity of GNA11 by binding.
  Evidence (PMID 35302493; Homo sapiens, HEK-293A cell; Subtype(s): G11; Source: Bouvier; Cell line: HEK293T (Bouvier); % of 1' G protein subtype (GproteinDb merged): 100%): This study describes the development and validation of a genetically encoded ebBRET-based biosensor platform allowing live-cell mapping of GPCR-G protein coupling preferences covering 12 heterotrimeric G proteins. Profiling of 100 therapeutically relevant human GPCRs resulted in 1500 pathway-specific concentration-response curves and revealed a great diversity of coupling profiles ranging from exquisite selectivity to broad promiscuity.In our dataset, which is the first using unmodified GPCRs and Gα proteins (except for Gs), 29% of the receptors coupled to only one family, whereas others displayed more promiscuity by coupling to 2, 3, or 4 families (36%, 25%, and 10%, respectively).
26. HRH1 (Histamine H1 receptor) up-regulates the activity of GNA11 by binding.
  Evidence (PMID 35302493; Homo sapiens, HEK-293A cell; Subtype(s): G11; Source: Bouvier; Cell line: HEK293T (Bouvier); % of 1' G protein subtype (GproteinDb merged): 95%): This study describes the development and validation of a genetically encoded ebBRET-based biosensor platform allowing live-cell mapping of GPCR-G protein coupling preferences covering 12 heterotrimeric G proteins. Profiling of 100 therapeutically relevant human GPCRs resulted in 1500 pathway-specific concentration-response curves and revealed a great diversity of coupling profiles ranging from exquisite selectivity to broad promiscuity.In our dataset, which is the first using unmodified GPCRs and Gα proteins (except for Gs), 29% of the receptors coupled to only one family, whereas others displayed more promiscuity by coupling to 2, 3, or 4 families (36%, 25%, and 10%, respectively).
27. HTR2A (5-hydroxytryptamine receptor 2A) up-regulates the activity of GNA11 by binding.
  Evidence (PMID 35302493; Homo sapiens, HEK-293A cell; Subtype(s): G11; Source: Bouvier; Cell line: HEK293T (Bouvier); % of 1' G protein subtype (GproteinDb merged): 99%): This study describes the development and validation of a genetically encoded ebBRET-based biosensor platform allowing live-cell mapping of GPCR-G protein coupling preferences covering 12 heterotrimeric G proteins. Profiling of 100 therapeutically relevant human GPCRs resulted in 1500 pathway-specific concentration-response curves and revealed a great diversity of coupling profiles ranging from exquisite selectivity to broad promiscuity.In our dataset, which is the first using unmodified GPCRs and Gα proteins (except for Gs), 29% of the receptors coupled to only one family, whereas others displayed more promiscuity by coupling to 2, 3, or 4 families (36%, 25%, and 10%, respectively).
28. HTR2B (5-hydroxytryptamine receptor 2B) up-regulates the activity of GNA11 by binding.
  Evidence (PMID 35302493; Homo sapiens, HEK-293A cell; Subtype(s): G11; Source: Bouvier; Cell line: HEK293T (Bouvier); % of 1' G protein subtype (GproteinDb merged): 100%): This study describes the development and validation of a genetically encoded ebBRET-based biosensor platform allowing live-cell mapping of GPCR-G protein coupling preferences covering 12 heterotrimeric G proteins. Profiling of 100 therapeutically relevant human GPCRs resulted in 1500 pathway-specific concentration-response curves and revealed a great diversity of coupling profiles ranging from exquisite selectivity to broad promiscuity.In our dataset, which is the first using unmodified GPCRs and Gα proteins (except for Gs), 29% of the receptors coupled to only one family, whereas others displayed more promiscuity by coupling to 2, 3, or 4 families (36%, 25%, and 10%, respectively).
29. LPAR1 (Lysophosphatidic acid receptor 1) up-regulates the activity of GNA11 by binding.
  Evidence (PMID 35302493; Homo sapiens, HEK-293A cell; Subtype(s): G11; Source: Bouvier; Cell line: HEK293T (Bouvier); % of 1' G protein subtype (GproteinDb merged): 66%): This study describes the development and validation of a genetically encoded ebBRET-based biosensor platform allowing live-cell mapping of GPCR-G protein coupling preferences covering 12 heterotrimeric G proteins. Profiling of 100 therapeutically relevant human GPCRs resulted in 1500 pathway-specific concentration-response curves and revealed a great diversity of coupling profiles ranging from exquisite selectivity to broad promiscuity.In our dataset, which is the first using unmodified GPCRs and Gα proteins (except for Gs), 29% of the receptors coupled to only one family, whereas others displayed more promiscuity by coupling to 2, 3, or 4 families (36%, 25%, and 10%, respectively).
30. LPAR2 (Lysophosphatidic acid receptor 2) up-regulates the activity of GNA11 by binding.
  Evidence (PMID 35302493; Homo sapiens, HEK-293A cell; Subtype(s): G11; Source: Bouvier; Cell line: HEK293T (Bouvier); % of 1' G protein subtype (GproteinDb merged): 78%): This study describes the development and validation of a genetically encoded ebBRET-based biosensor platform allowing live-cell mapping of GPCR-G protein coupling preferences covering 12 heterotrimeric G proteins. Profiling of 100 therapeutically relevant human GPCRs resulted in 1500 pathway-specific concentration-response curves and revealed a great diversity of coupling profiles ranging from exquisite selectivity to broad promiscuity.In our dataset, which is the first using unmodified GPCRs and Gα proteins (except for Gs), 29% of the receptors coupled to only one family, whereas others displayed more promiscuity by coupling to 2, 3, or 4 families (36%, 25%, and 10%, respectively).
31. OXTR (Oxytocin receptor) up-regulates the activity of GNA11 by binding.
  Evidence (PMID 35302493; Homo sapiens, HEK-293A cell; Subtype(s): G11; Source: Bouvier; Cell line: HEK293T (Bouvier); % of 1' G protein subtype (GproteinDb merged): 100%): This study describes the development and validation of a genetically encoded ebBRET-based biosensor platform allowing live-cell mapping of GPCR-G protein coupling preferences covering 12 heterotrimeric G proteins. Profiling of 100 therapeutically relevant human GPCRs resulted in 1500 pathway-specific concentration-response curves and revealed a great diversity of coupling profiles ranging from exquisite selectivity to broad promiscuity.In our dataset, which is the first using unmodified GPCRs and Gα proteins (except for Gs), 29% of the receptors coupled to only one family, whereas others displayed more promiscuity by coupling to 2, 3, or 4 families (36%, 25%, and 10%, respectively).
32. P2RY2 (P2Y purinoceptor 2) up-regulates the activity of GNA11 by binding.
  Evidence (PMID 35302493; Homo sapiens, HEK-293A cell; Subtype(s): G11; Source: Bouvier; Cell line: HEK293T (Bouvier); % of 1' G protein subtype (GproteinDb merged): 90%): This study describes the development and validation of a genetically encoded ebBRET-based biosensor platform allowing live-cell mapping of GPCR-G protein coupling preferences covering 12 heterotrimeric G proteins. Profiling of 100 therapeutically relevant human GPCRs resulted in 1500 pathway-specific concentration-response curves and revealed a great diversity of coupling profiles ranging from exquisite selectivity to broad promiscuity.In our dataset, which is the first using unmodified GPCRs and Gα proteins (except for Gs), 29% of the receptors coupled to only one family, whereas others displayed more promiscuity by coupling to 2, 3, or 4 families (36%, 25%, and 10%, respectively).
33. PLCB1 (1-phosphatidylinositol 4,5-bisphosphate phosphodiesterase beta-1) up-regulates GNA11 by binding.
  Evidence (PMID 1322796; Homo sapiens): Plc-_1 stimulates hydrolysis of gq/11-bound gtp and acts as a gtpase-activating protein (gap) for its physiologic regulator, gq/11
34. PTGER1 (Prostaglandin E2 receptor EP1 subtype) up-regulates the activity of GNA11 by binding.
  Evidence (PMID 35302493; Homo sapiens, HEK-293A cell; Subtype(s): G11; Source: Bouvier; Cell line: HEK293T (Bouvier); % of 1' G protein subtype (GproteinDb merged): 85%): This study describes the development and validation of a genetically encoded ebBRET-based biosensor platform allowing live-cell mapping of GPCR-G protein coupling preferences covering 12 heterotrimeric G proteins. Profiling of 100 therapeutically relevant human GPCRs resulted in 1500 pathway-specific concentration-response curves and revealed a great diversity of coupling profiles ranging from exquisite selectivity to broad promiscuity.In our dataset, which is the first using unmodified GPCRs and Gα proteins (except for Gs), 29% of the receptors coupled to only one family, whereas others displayed more promiscuity by coupling to 2, 3, or 4 families (36%, 25%, and 10%, respectively).
35. PTGFR (Prostaglandin F2-alpha receptor) up-regulates the activity of GNA11 by binding.
  Evidence (PMID 35302493; Homo sapiens, HEK-293A cell; Subtype(s): G11; Source: Bouvier; Cell line: HEK293T (Bouvier); % of 1' G protein subtype (GproteinDb merged): 98%): This study describes the development and validation of a genetically encoded ebBRET-based biosensor platform allowing live-cell mapping of GPCR-G protein coupling preferences covering 12 heterotrimeric G proteins. Profiling of 100 therapeutically relevant human GPCRs resulted in 1500 pathway-specific concentration-response curves and revealed a great diversity of coupling profiles ranging from exquisite selectivity to broad promiscuity.In our dataset, which is the first using unmodified GPCRs and Gα proteins (except for Gs), 29% of the receptors coupled to only one family, whereas others displayed more promiscuity by coupling to 2, 3, or 4 families (36%, 25%, and 10%, respectively).
36. PTH1R (Parathyroid hormone/parathyroid hormone-related peptide receptor) up-regulates the activity of GNA11 by binding.
  Evidence (PMID 35302493; Homo sapiens, HEK-293A cell; Subtype(s): G11; Source: Bouvier; Cell line: HEK293T (Bouvier); % of 1' G protein subtype (GproteinDb merged): 65%): This study describes the development and validation of a genetically encoded ebBRET-based biosensor platform allowing live-cell mapping of GPCR-G protein coupling preferences covering 12 heterotrimeric G proteins. Profiling of 100 therapeutically relevant human GPCRs resulted in 1500 pathway-specific concentration-response curves and revealed a great diversity of coupling profiles ranging from exquisite selectivity to broad promiscuity.In our dataset, which is the first using unmodified GPCRs and Gα proteins (except for Gs), 29% of the receptors coupled to only one family, whereas others displayed more promiscuity by coupling to 2, 3, or 4 families (36%, 25%, and 10%, respectively).
37. TRHR (Thyrotropin-releasing hormone receptor) up-regulates the activity of GNA11 by binding.
  Evidence (PMID 27515033; Homo sapiens, thyroid gland): Binding of TRH to TRH-R1 receptor, which is coupled to Gq/11 protein, activates phospholipase C, mobilizes calcium and activates protein kinase C.
38. VIPR1 (Vasoactive intestinal polypeptide receptor 1) up-regulates the activity of GNA11 by binding.
  Evidence (PMID 35302493; Homo sapiens, HEK-293A cell; Subtype(s): G11; Source: Bouvier; Cell line: HEK293T (Bouvier); % of 1' G protein subtype (GproteinDb merged): 65%): This study describes the development and validation of a genetically encoded ebBRET-based biosensor platform allowing live-cell mapping of GPCR-G protein coupling preferences covering 12 heterotrimeric G proteins. Profiling of 100 therapeutically relevant human GPCRs resulted in 1500 pathway-specific concentration-response curves and revealed a great diversity of coupling profiles ranging from exquisite selectivity to broad promiscuity.In our dataset, which is the first using unmodified GPCRs and Gα proteins (except for Gs), 29% of the receptors coupled to only one family, whereas others displayed more promiscuity by coupling to 2, 3, or 4 families (36%, 25%, and 10%, respectively).